Organism: Homo sapiens
Category: Protein Pathway / Immunological; Pathogen-Activated Signaling; Gene Regulatory; Cellular Response

Summary
Toll-like receptors (TLRs) are part of the innate immune system. These receptors recognize pathogen-associated molecular patterns from different microbes. TLR2 recognizes a variety of PAMPs including lipoproteins, peptidoglycans, lipotechoic acids, and mannan. TLR3 recognizes viral double-stranded RNA, small interfering RNAsa, and self-RNAs. TLR4 recognizes lipopolysaccharides. TLR7 recognizes single-stranded RNA. TLR9 recognizes bacterial and viral DNA with unmethylated CpG-DNA motifs. TLRs are synthesized in the endoplasmic reticulum, moved to the Golgi, and then recruited to the cell surface or intracellular compartments. TLRs recruit adaptor molecules such as MYD88, TRIF, TIRAP, or TRAM leading to the activation of transcription factors NF-kappa-B causing innate immune responses. MYD88 is recruited by all TLRs. Adaptor TIRAP recruits MYD88 to cell surface TLRs, including TLR2 and TLR4. TLR signaling molecule IRAK1 activation activates TRAF6 causing the activation of IKK complex then NF-kappa-B and kinases. Activated TRAF6 promotes polyubiquination of TRAF6 and TAK1, TAB1, TAB2 complex. TAK1 activates pathways causing activation of IKK complex and NF-kappa-B and MAPK pathways. The IKK complex phosphorylates and activates IKK-beta. IKK complex also phosphorylates I-kappa-B-alpha allowing dissociation and translocation of NF-kappa-B to the nucleus resulting in proinflammatory gene expression. Activated TAK1 complex also activates p38 and JNK, regulating the activation of AP-1 transcription factors to regulate inflammatory responses. Many transmembrane molecules, such as glycophosphatidylinositol-anchored protein CD14, also regulate TLR signaling pathways.

Proteins
Toll-like receptor 9 (TLR9, Q9NR96); TGF-beta-activated kinase 1 and MAP3K7-binding protein 1 (TAB1, Q15750); Inhibitor of nuclear factor kappa-B kinase subunit beta (IKBKB, O14920); Interferon-induced, double-stranded RNA-activated protein kinase (EIF2AK2, P19525); Proto-oncogene c-Fos (FOS, P01100); ETS domain-containing protein Elk-1 (ELK1, P19419); Toll-like receptor 7 (TLR7, Q9NYK1); Toll-like receptor 3 (TLR3, O15455); Dual specificity mitogen-activated protein kinase kinase 4 (MAP2K4, P45985); Transcription factor p65 (RELA, Q04206); NF-kappa-B essential modulator (IKBKG, Q9Y6K9); Nuclear factor NF-kappa-B p105 subunit (NFKB1, P19838); Toll/interleukin-1 receptor domain-containing adapter protein (TIRAP, P58753); Toll-like receptor 2 (TLR2, O60603); Myeloid differentiation primary response protein MyD88 (MYD88, Q99836); Mitogen-activated protein kinase kinase kinase 7 (MAP3K7, O43318); Evolutionarily conserved signaling intermediate in Toll pathway, mitochondrial (ECSIT, Q9BQ95); TNF receptor-associated factor 6 (TRAF6, Q9Y4K3); Interleukin-1 receptor-associated kinase 1 (IRAK1, P51617); Peroxisome proliferator-activated receptor alpha (PPARA, Q07869); Toll-interacting protein (TOLLIP, Q9H0E2); Lymphocyte antigen 96 (LY96, Q9Y6Y9); Monocyte differentiation antigen CD14 (CD14, P08571); NF-kappa-B inhibitor alpha (NFKBIA, P25963); Dual specificity mitogen-activated protein kinase kinase 6 (MAP2K6, P52564); TGF-beta-activated kinase 1 and MAP3K7-binding protein 2 (TAB2, Q9NYJ8); Mitogen-activated protein kinase kinase kinase 1 (MAP3K1, Q13233); Toll-like receptor 4 (TLR4, O00206); Inhibitor of nuclear factor kappa-B kinase subunit alpha (CHUK, O15111); Mitogen-activated protein kinase 14 (MAPK14, Q16539); Mitogen-activated protein kinase 8 (MAPK8, P45983); Dual specificity mitogen-activated protein kinase kinase 3 (MAP2K3, P46734); Transcription factor AP-1 (JUN, P05412)

Reactions and transport
1. Transport: Nuclear factor NF-kappa-B p105 subunit (NFKB1) [Nucleus] => Nuclear factor NF-kappa-B p105 subunit (NFKB1) [Cytoplasm]
2. Transport: Mitogen-activated protein kinase 8 (MAPK8) [Nucleus] => Mitogen-activated protein kinase 8 (MAPK8) [Cytoplasm]

Regulation
Monocyte differentiation antigen CD14 activates TLR2 MYD88 IRAK Complex
TNF receptor-associated factor 6 (TRAF6) activates (+) Evolutionarily conserved signaling intermediate in Toll pathway
TLR2 MYD88 IRAK Complex (MYD88, TLR2, IRAK1) activates (+) TNF receptor-associated factor 6 (TRAF6)
I-kappa-B kinase (IKK) complex (IKBKB, CHUK, IKBKG) activates (+) NFKBIA, NFKB1, RELA complex (NFKB1, NFKBIA, RELA)
Evolutionarily conserved signaling intermediate in Toll pathway activates (+) Mitogen-activated protein kinase kinase kinase 1 (MAP3K1)
NFKBIA, NFKB1, RELA complex (NFKB1, NFKBIA, RELA) activates (+) NFKBIA with phosphate
TLR4, MD-2, TIRAP, TOLLIP, PKR, MYD88, IRAK complex (TLR4, TOLLIP, MYD88, EIF2AK2, TIRAP, IRAK1, LY96) activates (+) TNF receptor-associated factor 6 (TRAF6)
TNF receptor-associated factor 6 (TRAF6) activates (+) TGF-beta-activated kinase 1 and MAP3K7-binding protein 2 (TAB2)
TNF receptor-associated factor 6 (TRAF6) activates (+) Mitogen-activated protein kinase kinase kinase 7 (MAP3K7)
Mitogen-activated protein kinase kinase kinase 7 (MAP3K7) activates (+) Mitogen-activated protein kinase kinase kinase 14
TNF receptor-associated factor 6 (TRAF6) activates (+) TGF-beta activated kinase 1/MAP3K7 binding protein 1
Mitogen-activated protein kinase kinase kinase 14 activates (+) I-kappa-B kinase (IKK) complex (IKBKB, CHUK, IKBKG)
Dual specificity mitogen-activated protein kinase kinase 4 (MAP2K4) + Phosphate activates (+) Mitogen-activated protein kinase 8 (MAPK8)
Mitogen-activated protein kinase kinase kinase 1 (MAP3K1) activates (+) Dual specificity mitogen-activated protein kinase kinase 4 (MAP2K4) + Phosphate
Peroxisome proliferator-activated receptor alpha (PPARA) inhibits (-) Nuclear factor NF-kappa-B p105 subunit (NFKB1)
Mitogen-activated protein kinase 14 (MAPK14) activates (+) ELK1, c-FOS, c-JUN complex (FOS, ELK1, JUN)
TLR9, MYD88, IRAK activates TNF receptor-associated factor 6
TLR7, MYD88, IRAK (MYD88, IRAK1, TLR7) activates (+) TNF receptor-associated factor 6 (TRAF6)
TLR3, MYD88, IRAK (TLR3, MYD88, IRAK1) activates (+) TNF receptor-associated factor 6 (TRAF6)
TGF-beta-activated kinase 1 and MAP3K7-binding protein 2 (TAB2) activates (+) Dual specificity mitogen-activated protein kinase kinase 4 (MAP2K4)
Mitogen-activated protein kinase kinase kinase 1 (MAP3K1) activates (+) I-kappa-B kinase (IKK) complex (IKBKB, CHUK, IKBKG)
TGF-beta activated kinase 1/MAP3K7 binding protein 1 activates MEK3-MEK6
MEK3-MEK6 (MAP2K3, MAP2K6) activates (+) Mitogen-activated protein kinase 14 (MAPK14)
Monocyte differentiation antigen CD14 (CD14) activates (+) TLR4, MD-2, TIRAP, TOLLIP, PKR, MYD88, IRAK complex (EIF2AK2, TLR4, IRAK1, LY96, TIRAP, MYD88, TOLLIP)

References
PMID 25309543, PMID 3385210, PMID 2453848, PMID 2472171, PMID 11441107, PMID 16880211, PMID 19362712, PMID 20966070, PMID 21179087, PMID 8957090, PMID 11397809, PMID 12860405, PMID 15465816, PMID 8837778, PMID 9915784, PMID 10635328

Pathway: Toll-Like Receptor Pathway 1 (SMP0063899, PW064909)